A mathematical model

Compartments: bioreactor (size 1)

Species
- glucose: symbol Glcxt; initial 1
- acetate: symbol Ac; initial 1
- oxygen: symbol O2; initial 1
- biomass: symbol X; initial 1

Rules and equations
- lb_kin_EX_Glcxt = (-Vmax_EX_Glcxt) * Glcxt / (Km_EX_Glcxt + Glcxt)
- lb_kin_EX_O2 = -Vmax_EX_O2
- lb_EX_Ac = max(lb_fba_EX_Ac, (-Ac) / X / 1 * bioreactor / dt)
- lb_EX_X = max(lb_fba_EX_X, (-X) / X / 1 * bioreactor / dt)
- lb_EX_Glcxt = max(lb_kin_EX_Glcxt, (-Glcxt) / X / 1 * bioreactor / dt)
- lb_EX_O2 = max(lb_kin_EX_O2, (-O2) / X / 1 * bioreactor / dt)

Functions
- max(x, y) = {x if x > y; otherwise y}
- min(x, y) = {x if x < y; otherwise y}

Parameters
dt = 0.1 3600*second; ub_EX_Glcxt = 1000 10^-3 mole 3600*second^-1; ub_EX_Ac = 1000 10^-3 mole 3600*second^-1; ub_EX_O2 = 1000 10^-3 mole 3600*second^-1; ub_EX_X = 1000 10^-3 mole 3600*second^-1; lb_fba_EX_Glcxt = -10 10^-3 mole 3600*second^-1; lb_fba_EX_Ac = -1000 10^-3 mole 3600*second^-1; lb_fba_EX_O2 = -15 10^-3 mole 3600*second^-1; lb_fba_EX_X = -1000 10^-3 mole 3600*second^-1; Vmax_EX_O2 = 15 10^-3 mole 3600*second^-1; Vmax_EX_Glcxt = 10 10^-3 mole 3600*second^-1; Km_EX_Glcxt (Km_vGlcxt) = 0.015 10^-3 mole litre^-1

This is diauxic (BOUNDS) (SBML model, repository matthiaskoenig/sbmlutils).



Diauxic Growth Model
Model version: 11
BOUNDS submodel
Submodel for dynamically calculating the flux bounds. The dynamically changing flux bounds are the input to the FBA model.
Description
Dynamic Flux Balance Analysis of Diauxic Growth in Escherichia coli
The key variables in the mathematical model of the metabolic network are the glucose concentration (Glcxt), the acetate concentration (Ac), the biomass concentration (X), and the oxygen concentration (O2) in the gas phase.
This file has been produced by Matthias Koenig.
Copyright © 2017 Matthias Koenig
Redistribution and use of any part of this model, with or without modification, are permitted provided that the following conditions are met:
Redistributions of this SBML file must retain the above copyright notice, this list of conditions and the following disclaimer.
Redistributions in a different form must reproduce the above copyright notice, this list of conditions and the following disclaimer in the documentation and/or other materials provided with the distribution.